CLRN1-AS1 (Homo sapiens): relations recorded in Comparative Toxicogenomics Database

CLRN1-AS1 is affected by benzo[e]pyrene [PMID 30157460]; butanal [PMID 26079696]; methapyrilene [PMID 30157460]; valproic acid [PMID 29154799].